Methylglyoxal Metabolism in Escherichia coli LF82
Subsystem of iLF82_1304, a genome-scale metabolic model of Escherichia coli LF82. It holds 9 reactions and 8 genes.

reaction | equation | compartment | EC | gene rule | PMID
AACTOOR: Aminoacetone:oxygen oxidoreductase(deaminating)(flavin-containing) | Aminoacetone + H2O + O2 → Hydrogen peroxide + Methylglyoxal + Ammonium | cytosol | 1.4.3.4, 1.4.3.21, 1.4.3.6 | - | -
ALR2: Aldose reductase (methylglyoxal) | H+ + Methylglyoxal + NADPH → Acetol cytosol + NADP+ | cytosol | 1.1.1.- | dkgA or dkgB or yeae or yghZ | -
GLYOX3: Glyoxalase III | H2O + Methylglyoxal → H+ + D-Lactate | cytosol | 4.2.1.130 | - | -
LGTHL: Lactoylglutathione lyase | Reduced glutathione + Methylglyoxal → (R)-S-Lactoylglutathione | cytosol | 4.4.1.5 | gloA | -
GLYOX: Hydroxyacylglutathione hydrolase | H2O + (R)-S-Lactoylglutathione → Reduced glutathione + H+ + D-Lactate | cytosol | 3.1.2.6 | gloB | -
LALDO2x: D-Lactaldehyde:NAD+ 1-oxidoreductase | H+ + Methylglyoxal + NADH → D-Lactaldehyde + NAD+ | cytosol | 1.1.1.79, 1.1.1.78 | gldA | -
LCARR: Lacaldehyde reductase (R-propane-1,2-diol forming) | H+ + D-Lactaldehyde + NADH ⇌ (R)-Propane-1,2-diol + NAD+ | cytosol | 1.1.1.77 | - | -
LALDO3: L-Lactaldehyde:NADP+ 1-oxidoreductase | H+ + Methylglyoxal + NADPH → L-Lactaldehyde + NADP+ | cytosol | 1.1.1.283, 1.2.1.49 | - | -
MGSA: Methylglyoxal synthase | Dihydroxyacetone phosphate → Methylglyoxal + Phosphate | cytosol | 4.2.3.3 | mgsA | -

Genes: dkgA, dkgB, yeae, yghZ, gloB, gloA, gldA, mgsA